Organism: Escherichia coli K-12
Assembly: Heterotetramer

Components:
mqsA (Antitoxin MqsA, UniProt Q46864), 2 copies
mqsR (mRNA interferase toxin MqsR, UniProt Q46865), 2 copies

PDB structures: 3hi2, 3gn5, 3fmy, 3o9x
Evidence: physical interaction evidence used in manual assertion (ECO:0000353)
References: PMID 26991085, PMID 20041169

Complex: MqsRA toxin-antitoxin complex
Complex Portal accession: CPX-1084
Also called: MqsR:MqsA2:MqsR; MqsR - MqsA complex

Type II toxin-antitoxin (TA) module consisting of MqsR toxins bound to MqsA antitoxin dimer. TA systems act as effectors of dormancy and persistence and are composed of a toxin, which causes growth arrest by interfering with a vital cellular process, and a cognate antitoxin, which neutralizes the toxin activity during normal growth conditions. Under conditions of stress the antitoxins are selectively degraded, leaving the toxins to exert their toxic effects, leading to growth arrest and dormancy. Type II TA complexes are small protein-protein pairs; under growth conditions, the toxin is bound to the antitoxin, which inhibits its activity. Unlike other type II toxins, mqsR does not enhance the binding of mqsA to the mqsRA promoter. Instead, MqsR disrupts the MqsA-DNA interaction. Under stress conditions, cellular proteases such as Lon (P0A9M0) and ClpXP (CPX-3176) are activated that preferentially cleave the antitoxins, freeing the toxins to inhibit growth by inhibiting translation or replication, enabling cells to enter a metabolically dormant state until the stress is removed. MqsR toxin is the most up-regulated gene in the persister phenotype of cells. When active, MqsA binds its promoter with extremely tight affinity, however this is destabilized by TA complex formation as the binding sites of MqsR and DNA on MqsA overlap and their binding is mutually exclusive. Plays a role in biofilm formation.

Properties: A total of 2016 A2 of solvent accessible surface area is buried by the interaction (MqsA)2 - MqsR interaction.

Gene Ontology: single-species biofilm formation (GO:0044010); toxin-antitoxin complex (GO:0110001); regulation of transcription, DNA-templated (GO:0006355)